Pathway: biotin biosynthesis
Organism: Mycobacterium sp. (strain JLS)

Class: Cofactor biosynthesis

Member: 8-amino-7-oxononanoate synthase, gene Mjls_3094, UniProt A3Q146, EC 2.3.1.47
  6-carboxyhexanoyl-[ACP] + L-alanine + H(+) = (8S)-8-amino-7-oxononanoate + holo-[ACP] + CO2 [RHEA:42288]
  Cofactors: pyridoxal 5'-phosphate

Sub-pathway: biotin from 7,8-diaminononanoate
Step 1 of 2: ATP-dependent dethiobiotin synthetase BioD, gene bioD (Mjls_3093), UniProt A3Q145, EC 6.3.3.3
  (7R,8S)-7,8-diammoniononanoate + CO2 + ATP = (4R,5S)-dethiobiotin + ADP + phosphate + 3 H(+) [RHEA:15805]
  Cofactors: Mg(2+)
  Location: Cytoplasm
  Function: Catalyzes a mechanistically unusual reaction, the ATP-dependent insertion of CO2 between the N7 and N8 nitrogen atoms of 7,8-diaminopelargonic acid (DAPA, also called 7,8-diammoniononanoate) to form a ureido ring.
  Evidence for the pathway: by sequence model
Step 2 of 2: Biotin synthase, gene bioB (Mjls_3090), UniProt A3Q142, EC 2.8.1.6
  (4R,5S)-dethiobiotin + (sulfur carrier)-SH + 2 reduced [2Fe-2S]-[ferredoxin] + 2 S-adenosyl-L-methionine = (sulfur carrier)-H + biotin + 2 5'-deoxyadenosine + 2 L-methionine + 2 oxidized [2Fe-2S]-[ferredoxin] [RHEA:22060]
  Cofactors: [4Fe-4S] cluster, [2Fe-2S] cluster
  Function: Catalyzes the conversion of dethiobiotin (DTB) to biotin by the insertion of a sulfur atom into dethiobiotin via a radical-based mechanism.
  Evidence for the pathway: by sequence model
